Lpcat1, lysophosphatidylcholine acyltransferase 1 (Mus musculus)

Lipid-related gene in the LIPID MAPS Proteome Database (LMP006338). Gene ID 210992. UniProt Q3TFD2.

Synonyms: 2900035H07Rik; Aytl2; BB137372; BC005662; C87117; LPCAT; rd11
Map Location: 13 C1 13
EC Number: 2.3.1.23
Biophysicochemical Properties: Kinetic parameters: KM=2.3 uM for 1-palmitoyl-LPC {ECO:0000269 PubMed:16704971, ECO:0000269 PubMed:18285344}; KM=3 uM for palmitoyl-CoA {ECO:0000269 PubMed:16704971, ECO:0000269 PubMed:18285344}; pH dependence: Optimum pH is 7.5. {ECO:0000269 PubMed:16704971, ECO:0000269 PubMed:18285344};
Catalytic Activity: Acetyl-CoA + 1-alkyl-sn-glycero-3- phosphocholine = CoA + 2-acetyl-1-alkyl-sn-glycero-3- phosphocholine. {ECO:0000269 PubMed:16704971}.
Catalytic Activity: Acyl-CoA + 1-acyl-sn-glycero-3-phosphocholine = CoA + 1,2-diacyl-sn-glycero-3-phosphocholine. {ECO:0000269 PubMed:16704971}.
Enzyme Regulation: Not activated by inflammatory stimulation. Inhibited by Cu(2+) and Fe(2+). Activity is not affected by Co(2+), Mg(2+) or Mn(2+). {ECO:0000269 PubMed:18285344}.
Function: Possesses both acyltransferase and acetyltransferase activities. Activity is calcium-independent. Mediates the conversion of 1-acyl-sn-glycero-3-phosphocholine (LPC) into phosphatidylcholine (PC). Displays a clear preference for saturated fatty acyl-CoAs, and 1-myristoyl or 1-palmitoyl LPC as acyl donors and acceptors, respectively. May synthesize phosphatidylcholine in pulmonary surfactant, thereby playing a pivotal role in respiratory physiology. {ECO:0000269 PubMed:16704971, ECO:0000269 PubMed:18156367, ECO:0000269 PubMed:18285344}.
Induction: Constitutively expressed. Not induced by inflammatory stimulation. {ECO:0000269 PubMed:18285344}.
Pathway: Lipid metabolism; phospholipid metabolism.
Similarity: Belongs to the 1-acyl-sn-glycerol-3-phosphate acyltransferase family. {ECO:0000305}.
Similarity: Contains 2 EF-hand domains. {ECO:0000255 PROSITE- ProRule:PRU00448}.
Subcellular Location: Endoplasmic reticulum membrane; Single-pass type II membrane protein. Golgi apparatus membrane; Single-pass type II membrane protein. Lipid droplet {ECO:0000250}. Note=May adopt a monotopic topology when embedded in the lipid monolayer of the lipid droplet, with both termini exposed to the cytoplasm. {ECO:0000250}.
Tissue Specificity: Predominantly expressed in lung where it is enriched in alveolar type II cells. Expressed at lower levels in spleen and brain. Also detected in erythroleukemic cells and reticulocytes. Weakly or not expressed in other tissues. {ECO:0000269 PubMed:16704971, ECO:0000269 PubMed:16864775, ECO:0000269 PubMed:18156367}.
KEGG pathways: Ether lipid metabolism; Glycerophospholipid metabolism
Reactome pathways: Acyl chain remodelling of PC; Acyl chain remodelling of PG
GO function: 1-acylglycerophosphocholine O-acyltransferase activity (IDA); 1-alkenylglycerophosphocholine O-acyltransferase activity (IDA); 1-alkylglycerophosphocholine O-acetyltransferase activity (IEA); 1-alkylglycerophosphocholine O-acyltransferase activity (IDA); calcium ion binding (IEA)
GO process: negative regulation of phosphatidylcholine biosynthetic process (IDA); phosphatidylcholine acyl-chain remodeling (IEA); phospholipid biosynthetic process (IDA); positive regulation of protein catabolic process (IDA); retina development in camera-type eye (IMP); surfactant homeostasis (IDA)
GO component: endoplasmic reticulum (IDA); Golgi apparatus (IDA); integral component of membrane (IEA); lipid particle (IEA)
Domains: EF-Hand 1, calcium-binding site; EF-hand domain; EF-hand domain pair; Phospholipid/glycerol acyltransferase